MNXR163772: poly(ribitol-phosphate) beta-N-acetylglucosaminyltransferase

Reaction: G13127 (MNXM1096731) + UDP (MNXM1102130) = UDP-N-acetyl-D-glucosamine (MNXM736712) + G10558 (MNXM740143)
Not balanced or not checked.
Compounds:
- G13127 (MNXM1096731; keggG:G13127)
- UDP (MNXM1102130; keggG:G10619)
- UDP-N-acetyl-D-glucosamine (MNXM736712; keggG:G10610)
- G10558 (MNXM740143; keggG:G10558), C5H11O7P*2, charge 0, SMILES [*]C[C@H](O)[C@H](O)[C@H](O)COP(=O)(O)O[*]
EC numbers: 2.4.1.355 (poly(ribitol-phosphate) beta-N-acetylglucosaminyltransferase)

The same reaction in each source database:
- KEGG R12316: G10558 + UDP-N-acetyl-D-glucosamine <=> G13127 + UDP
